# PRP4K
Organism: Homo sapiens
Modification: phosphorylation
Protein name: Serine/threonine-protein kinase PRP4 homolog

Substrates and sites (the sources may list a subunit or partner of the modifying enzyme):
ELK1: Thr417 [PhosphoSite, SIGNOR, phosphoELM; PMID 10799319]